Target: HERPUD2
Organism: Homo sapiens
Identifier: Q9BSE4
Protein name: Homocysteine-responsive endoplasmic reticulum-resident ubiquitin-like domain member 2 protein

Regulation collected from pathway and interaction resources:
1. AR (Androgen receptor) regulates transcription of HERPUD2 [HTRIdb; PMID 20610535]
2. FOXP3 (Forkhead box protein P3) regulates transcription of HERPUD2 [HTRIdb; PMID 20554955]
3. hsa-miR-31 targets the mRNA of HERPUD2 [miRecords; PMID 20980827]
4. hsa-miR-31* targets the mRNA of HERPUD2 [miRecords; PMID 20980827]

Intercellular roles and location: intracellular, transmembrane, transmembrane predicted